Organism: Escherichia coli O6:H1 (strain CFT073 / ATCC 700928 / UPEC)

Sub-pathway: pyridoxal 5'-phosphate from pyridoxal
Step 1 of 1: Pyridoxine/pyridoxal/pyridoxamine kinase, gene pdxK (c2953), UniProt Q8FFB5, EC 2.7.1.35
  pyridoxal + ATP = pyridoxal 5'-phosphate + ADP + H(+) [RHEA:10224]
  pyridoxine + ATP = pyridoxine 5'-phosphate + ADP + H(+) [RHEA:25108]
  pyridoxamine + ATP = pyridoxamine 5'-phosphate + ADP + H(+) [RHEA:25104]
  Cofactors: Mg(2+)
  Evidence for the pathway: by sequence model
Step 1 of 1: Pyridoxal kinase PdxY, gene pdxY (c2028), UniProt Q8FH89, EC 2.7.1.35
  pyridoxal + ATP = pyridoxal 5'-phosphate + ADP + H(+) [RHEA:10224]
  Cofactors: Mg(2+)
  Evidence for the pathway: by sequence model

Sub-pathway: pyridoxamine 5'-phosphate from pyridoxamine
Step 1 of 1: Pyridoxine/pyridoxal/pyridoxamine kinase, gene pdxK (c2953), UniProt Q8FFB5, EC 2.7.1.35
  pyridoxal + ATP = pyridoxal 5'-phosphate + ADP + H(+) [RHEA:10224]
  pyridoxine + ATP = pyridoxine 5'-phosphate + ADP + H(+) [RHEA:25108]
  pyridoxamine + ATP = pyridoxamine 5'-phosphate + ADP + H(+) [RHEA:25104]
  Cofactors: Mg(2+)
  Function: B6-vitamer kinase involved in the salvage pathway of pyridoxal 5'-phosphate (PLP). Catalyzes the phosphorylation of pyridoxine (PN), pyridoxal (PL), and pyridoxamine (PM), forming their respective 5'-phosphorylated esters, i.e. PNP, PLP and PMP.
  Evidence for the pathway: by sequence model

Sub-pathway: pyridoxal 5'-phosphate from pyridoxamine 5'-phosphate
Step 1 of 1: Pyridoxine/pyridoxamine 5'-phosphate oxidase, gene pdxH (c2030), UniProt Q8FH87, EC 1.4.3.5
  pyridoxamine 5'-phosphate + O2 + H2O = pyridoxal 5'-phosphate + H2O2 + NH4(+) [RHEA:15817]
  pyridoxine 5'-phosphate + O2 = pyridoxal 5'-phosphate + H2O2 [RHEA:15149]
  Cofactors: FMN
  Function: Catalyzes the oxidation of either pyridoxine 5'-phosphate (PNP) or pyridoxamine 5'-phosphate (PMP) into pyridoxal 5'-phosphate (PLP).
  Evidence for the pathway: by sequence model

Sub-pathway: pyridoxine 5'-phosphate from pyridoxine
Step 1 of 1: Pyridoxine/pyridoxal/pyridoxamine kinase, gene pdxK (c2953), UniProt Q8FFB5, EC 2.7.1.35
  pyridoxal + ATP = pyridoxal 5'-phosphate + ADP + H(+) [RHEA:10224]
  pyridoxine + ATP = pyridoxine 5'-phosphate + ADP + H(+) [RHEA:25108]
  pyridoxamine + ATP = pyridoxamine 5'-phosphate + ADP + H(+) [RHEA:25104]
  Cofactors: Mg(2+)
  Evidence for the pathway: by sequence model

Sub-pathway: pyridoxal 5'-phosphate from pyridoxine 5'-phosphate
Step 1 of 1: Pyridoxine/pyridoxamine 5'-phosphate oxidase, gene pdxH (c2030), UniProt Q8FH87, EC 1.4.3.5
  pyridoxamine 5'-phosphate + O2 + H2O = pyridoxal 5'-phosphate + H2O2 + NH4(+) [RHEA:15817]
  pyridoxine 5'-phosphate + O2 = pyridoxal 5'-phosphate + H2O2 [RHEA:15149]
  Cofactors: FMN
  Function: Catalyzes the oxidation of either pyridoxine 5'-phosphate (PNP) or pyridoxamine 5'-phosphate (PMP) into pyridoxal 5'-phosphate (PLP).
  Evidence for the pathway: by sequence model

Pathway: pyridoxal 5'-phosphate salvage (cofactor metabolism) in Escherichia coli O6:H1 (strain CFT073 / ATCC 700928 / UPEC).
